GAS1: pathway-derived functional interactions
Reactome functional interaction network. Organism: Homo sapiens.

GAS1 is functionally linked, without direction, to [same complex, same reaction, shared input] PTCH1, SHH.
GAS1 is functionally linked, without direction, to [same reaction] ARRB1, ARRB2, BOC, CDON, GAS8, KIF3A, SMO.